Wnt signalling pathways and their interactions
Interrelationship of canonical and non-canonical Wnt signalling pathways in chronic metabolic diseases. Ian Ackers, et al. Diab Vasc Dis Res. 2018 Jan;15(1):3-13. PMC5752873, Figure 1

Wnt signalling pathways and their interactions. The canonical pathway is defined by the intracellular accumulation of β-catenin, and its resulting translocation to the nucleus where it regulates expression of target genes. The non-canonical pathway is defined by its β-catenin-independent actions ranging from intracellular signalling and expression of target genes. The non-canonical pathway can inhibit the canonical pathway at multiple levels. Activation of the Wnt/Ca2+pathway has been demonstrated to affect gene transcription through NFAT, but can also inhibit β-catenin signalling through NLK. Downstream of the PCP pathway, RhoA regulates cytoskeletal rearrangement and cell survival; in addition, Rac and subsequent c-JNK activation positively regulates AP-1-dependent gene transcription. The complexity of Wnt signalling is compounded by the multiple extracellular factors, and co-receptors capable of influencing both canonical and non-canonical signalling.sFRP: secreted frizzled-related protein; WIF: Wnt inhibitory factor; DKK: dickkopf-related protein; Dsh: Dishevelled; CK1: casein kinase 1; APC: adenomatous polyposis coli; Siah2: E3 ubiquitin-protein ligase; GSK3β: glycogen synthase kinase 3 beta; β-TrCP: beta-transducin repeat containing protein; CAMKII: Ca2+/calmodulin-dependent protein kinase II; TAK1: mitogen-activated protein kinase kinase kinase 7; PKC: protein kinase C; PLC: phospholipase C; DAAM1: dishevelled-associated activator of morphogenesis 1; ROCK: rho-associated protein kinase; RhoA: Ras homolog gene family, member A; Rac: Ras-related C3 botulinum toxin substrate; NFAT: nuclear factor of activated T-cells; NLK: Nemo-like kinase; AP-1: activator protein 1; JNK: Jun N-terminal kinase.

Automatic matches of the figure's words to Homo sapiens gene names (unchecked): DAAM1, APC, RHOA, CTNNB1, NLK, SIAH2
